# FleQ regulon

Organism: Pseudomonas aeruginosa PAO1
Source: CollecTF

Targets with both effects (1):
- pelA (PA3064), hypothetical protein: site CATTAGATTGACGTTAATC at NC_002516.2:3434011-3434029, Beta-gal reporter assay, DNAse footprinting, Site directed mutagenesis, PMID 22581773; site CGCCTAAAAATTGACAGTT at NC_002516.2:3434064-3434082, Beta-gal reporter assay, DNAse footprinting, Site directed mutagenesis, PMID 22581773

Regulator gene: G3XCV0, transcriptional regulator FleQ
